N-Glycan biosynthesis in Kluyveromyces lactis NRRL Y-1140
Subsystem of OptFlux repository model iOD907, a genome-scale metabolic model of Kluyveromyces lactis NRRL Y-1140. It holds 18 reactions and 10 genes.

- G10617_Dolichyl phosphate D-mannose + G10595 <-> G10622_Dolichyl phosphate + G10596 in the cytoplasmic. R06259 C3 (DolichylphosphateD-mannose+G10595<=>Dolichylphosphate+G10596) (EC 2.4.1.259), encoded by ALG9_KLULA_KLLA0D19404g.
- G10618_Dolichyl D-glucosyl phosphate + G10598 <-> G10622_Dolichyl phosphate + G10599 in the cytoplasmic. R06263 C3 (DolichylD-glucosylphosphate+G10598<=>Dolichylphosphate+G10599) (EC 2.4.1.265), encoded by ALG8_KLLA0F16621g.
- G10618_Dolichyl D-glucosyl phosphate + G10599 <-> G00008 + G10622_Dolichyl phosphate in the cytoplasmic. R06264 C3 (DolichylD-glucosylphosphate+G10599<=>Dolichylphosphate+G00008) (EC 2.4.1.256), encoded by ALG10_KLLA0E15797g.
- G00007 + G10618_Dolichyl D-glucosyl phosphate <-> G10622_Dolichyl phosphate + G10598 in the cytoplasmic. R06262 C3 (DolichylD-glucosylphosphate+G00007<=>Dolichylphosphate+G10598) (EC 2.4.1.267), no gene assigned.
- C00001 H2O + G00009 <-> G00171 + C00031 D-Glucose in the cytoplasmic. R05979 C3 (H2O+G00009<=>D-Glucose+G00171) (EC 3.2.1.106), encoded by CWH41_KLULA_KLLA0E10693g.
- C00001 H2O + G00010 <-> C00031 D-Glucose + G00011 in the cytoplasmic. R05981 C3 (H2O+G00010<=>D-Glucose+G00011) (EC 3.2.1.84), encoded by ROT2_KLULA_KLLA0F09735g.
- C00381 Dolichol C20H36O(C5H8)n + C00063 CTP -> C00112 CDP + C00110_Dolichyl phosphate_C20H37O4P(C5H8)n in the cytoplasmic. R01018 C3 (CTP+Dolichol=>CDP+Dolichylphosphate) (EC 2.7.1.108), encoded by SEC59_KLULA_KLLA0D11198g.
- C00043 UDP-N-acetyl-alpha-D-glucosamine + C00110_Dolichyl phosphate_C20H37O4P(C5H8)n <-> C00105 UMP + G00001_N-Acetyl-D-glucosaminyldiphosphodolichol in the cytoplasmic. R05969 C3 (UDP-N-acetyl-alpha-D-glucosamine+Dolichylphosphate<=>UMP+N-Acetyl-D-glucosaminyldiphosphodolichol) (EC 2.7.8.15), encoded by ALG7_KLULA_KLLA0F06776g.
- C00096 GDP-mannose + C00110_Dolichyl phosphate_C20H37O4P(C5H8)n -> C03862_Dolichyl phosphate D-mannose_C26H47O9P(C5H8)n + C00035 GDP in the cytoplasmic. R01009 C3 (GDP-mannose+Dolichylphosphate=>GDP+DolichylphosphateD-mannose) (EC 2.4.1.83), encoded by DPM1_KLULA_KLLA0B03377g.
- C00029 UDP-glucose + C00110_Dolichyl phosphate_C20H37O4P(C5H8)n -> C00015 UDP + C01246_Dolichyl beta-D-glucosyl phosphate_C26H47O9P(C5H8)n in the cytoplasmic. R01005 C3 (UDP-glucose+Dolichylphosphate=>UDP+Dolichylbeta-D-glucosylphosphate) (EC 2.4.1.117), encoded by ALG5_KLULA_KLLA0C16071g.
- G10618_Dolichyl D-glucosyl phosphate + G00007 <-> G10598 + G10622_Dolichyl phosphate in the endoplasmic_reticulum. R06262 C8 (DolichylD-glucosylphosphate+G00007<=>Dolichylphosphate+G10598) (EC 2.4.1.267), no gene assigned.
- G10618_Dolichyl D-glucosyl phosphate + G10598 <-> G10622_Dolichyl phosphate + G10599 in the endoplasmic_reticulum. R06263 C8 (DolichylD-glucosylphosphate+G10598<=>Dolichylphosphate+G10599) (EC 2.4.1.265), encoded by ALG8_KLLA0F16621g.
- G10595 + G10617_Dolichyl phosphate D-mannose <-> G10596 + G10622_Dolichyl phosphate in the endoplasmic_reticulum. R06259 C8 (DolichylphosphateD-mannose+G10595<=>Dolichylphosphate+G10596) (EC 2.4.1.259), encoded by ALG9_KLULA_KLLA0D19404g.
- G10618_Dolichyl D-glucosyl phosphate + G10599 <-> G10622_Dolichyl phosphate + G00008 in the endoplasmic_reticulum. R06264 C8 (DolichylD-glucosylphosphate+G10599<=>Dolichylphosphate+G00008) (EC 2.4.1.256), encoded by ALG10_KLLA0E15797g.
- C00001 H2O + C00621_Dolichyl diphosphate_C20H38O7P2(C5H8)n -> C00110_Dolichyl phosphate_C20H37O4P(C5H8)n + C00009 Orthophosphate in the cytoplasmic. R01004 C3 (Dolichyldiphosphate+H2O=>Dolichylphosphate+Orthophosphate) (EC 3.6.1.43), encoded by CAX4_KLULA_KLLA0B05687g.
- C00063 CTP + C00381 Dolichol C20H36O(C5H8)n -> C00112 CDP + C00110_Dolichyl phosphate_C20H37O4P(C5H8)n in the endoplasmic_reticulum. R01018 C8 (CTP+Dolichol=>CDP+Dolichylphosphate) (EC 2.7.1.108), encoded by SEC59_KLULA_KLLA0D11198g.
- C00029 UDP-glucose + C00110_Dolichyl phosphate_C20H37O4P(C5H8)n -> C00015 UDP + C01246_Dolichyl beta-D-glucosyl phosphate_C26H47O9P(C5H8)n in the endoplasmic_reticulum. R01005 C8 (UDP-glucose+Dolichylphosphate=>UDP+Dolichylbeta-D-glucosylphosphate) (EC 2.4.1.117), encoded by ALG5_KLULA_KLLA0C16071g.
- C00001 H2O + G00171 <-> G00010 + C00031 D-Glucose in the endoplasmic_reticulum. R05980 C8 (H2O+G00171<=>D-Glucose+G00010) (EC 3.2.1.84), encoded by ROT2_KLULA_KLLA0F09735g.